4-hydroxycarbofuran phenol (cpd46777) in ModelSEED biochemistry

formula C10H12O3, charge 0, mass 180.203; SMILES CC1(C)Cc2c(O)ccc(O)c2O1; InChIKey SLQAZKPVCRVOTB-UHFFFAOYSA-N

Synonyms: 2,2-dimethyl-3H-1-benzofuran-4,7-diol

MetaCyc CPD-24215

Formed in:
- O2 + FADH2 + carbofuran phenol => H2O + FAD + 4-hydroxycarbofuran phenol (rxn58731)
Consumed in:
- Acceptor + 4-hydroxycarbofuran phenol <=> Donor-H2 + 2,2-dimethyl-3H-1-benzofuran-4,7-dione (rxn57017)